Organism: Salmonella austin

Member: Enterobactin synthase component D, gene entD, UniProt Q53636, EC 2.7.8.-
  apo-[aryl-carrier protein] + CoA = holo-[aryl-carrier protein] + adenosine 3',5'-bisphosphate + H(+) [RHEA:48404]
  apo-[peptidyl-carrier protein] + CoA = holo-[peptidyl-carrier protein] + adenosine 3',5'-bisphosphate + H(+) [RHEA:46228]
  Cofactors: Mg(2+)
  Location: Membrane
  Function: Involved in the biosynthesis of the siderophore enterobactin (enterochelin), which is a macrocyclic trimeric lactone of N-(2,3-dihydroxybenzoyl)-serine. The serine trilactone serves as a scaffolding for the three catechol functionalities that provide hexadentate coordination for the tightly ligated iron(2+) atoms. Plays an essential role in the assembly of the enterobactin by catalyzing the transfer of the 4'-phosphopantetheine (Ppant) moiety from coenzyme A to the apo-domains of both EntB (ArCP domain) and EntF (PCP domain) to yield their holo-forms which make them competent for the activation of 2,3-dihydroxybenzoate (DHB) and L-serine, respectively.
  Evidence for the pathway: by similarity

Pathway: enterobactin biosynthesis (siderophore biosynthesis) in Salmonella austin.
